Tnfrsf11a (MGI:MGI:1314891)
Organism: Mus musculus
Type: Gene Ontology causal activity model

Annotated activities:
- Tnfrsf11a acts causally upstream of or within lymph node development [mutant phenotype: PMID 10500098]
- Tnfrsf11a acts causally upstream of or within mammary gland alveolus development (results in development of mammary gland alveolus) [mutant phenotype: PMID 11051546]
- Tnfrsf11a acts causally upstream of or within positive regulation of bone resorption [mutant phenotype: PMID 11805147]
- Tnfrsf11a acts causally upstream of or within ossification [mutant phenotype: PMID 10500098]
- Tnfrsf11a acts causally upstream of or within multinuclear osteoclast differentiation [mutant phenotype: PMID 11805147]
- Tnfrsf11a acts causally upstream of or within multicellular organism development [mutant phenotype: PMID 10500098]
Other statements:
- Tnfrsf11a (located in cell surface (part of osteoclast)) [direct assay: PMID 21844205]